Butyrate modulates bacterial adherence on LS174T human colorectal cells by stimulating mucin secretion and MAPK signaling pathway.
Butyrate modulates bacterial adherence on LS174T human colorectal cells by stimulating mucin secretion and MAPK signaling pathway. Tae-Hwan Jung, et al. Nutr Res Pract. 2015 Aug;9(4):343-349. PMC4523476, Fig. 5

The synthesized cDNA was applied to a TaqMan array 96-well fast plate, and comparative Ct method for relative quantification was performed. The delta delta Ct value was determined by subtracting the delta Ct of the control sample from the individual delta Ct of the test sample. Significant changes in butyrate-induced gene expression were analyzed based on more than 5-fold changes compared to the control group. MAPKAPK, mitogen-activated protein kinase activated protein kinase; P, protein
